Organism: Escherichia coli (strain K12 / MC4100 / BW2952)

Sub-pathway: 1,4-dihydroxy-2-naphthoate from chorismate
Step 2 of 7: 2-succinyl-5-enolpyruvyl-6-hydroxy-3-cyclohexene-1-carboxylate synthase, gene menD (BWG_2038), UniProt C4ZUA7, EC 2.2.1.9
  isochorismate + 2-oxoglutarate + H(+) = 5-enolpyruvoyl-6-hydroxy-2-succinyl-cyclohex-3-ene-1-carboxylate + CO2 [RHEA:25593]
  Cofactors: Mg(2+), Mn(2+), thiamine diphosphate
  Function: Catalyzes the thiamine diphosphate-dependent decarboxylation of 2-oxoglutarate and the subsequent addition of the resulting succinic semialdehyde-thiamine pyrophosphate anion to isochorismate to yield 2-succinyl-5-enolpyruvyl-6-hydroxy-3-cyclohexene-1-carboxylate (SEPHCHC).
  Evidence for the pathway: by sequence model
Step 3 of 7: 2-succinyl-6-hydroxy-2,4-cyclohexadiene-1-carboxylate synthase, gene menH (BWG_2037), UniProt C4ZUA6, EC 4.2.99.20
  5-enolpyruvoyl-6-hydroxy-2-succinyl-cyclohex-3-ene-1-carboxylate = (1R,6R)-6-hydroxy-2-succinyl-cyclohexa-2,4-diene-1-carboxylate + pyruvate [RHEA:25597]
  Evidence for the pathway: by sequence model
Step 4 of 7: o-succinylbenzoate synthase, gene menC (BWG_2035), UniProt C4ZUA4, EC 4.2.1.113
  (1R,6R)-6-hydroxy-2-succinyl-cyclohexa-2,4-diene-1-carboxylate = 2-succinylbenzoate + H2O [RHEA:10196]
  Cofactors: a divalent metal cation
  Function: Converts 2-succinyl-6-hydroxy-2,4-cyclohexadiene-1-carboxylate (SHCHC) to 2-succinylbenzoate (OSB).
  Evidence for the pathway: by sequence model

Pathway: 1,4-dihydroxy-2-naphthoate biosynthesis (quinol/quinone metabolism) in Escherichia coli (strain K12 / MC4100 / BW2952).
